Reaction: (3S,6R)-6-Isopropenyl-3-methyl-2-oxo-oxepanone <-> (5R)-6-Hydroxy-5-isopropenyl-2-methylhexanoate (SABIO-RK)